Organism: Haemophilus influenzae (strain 86-028NP)

Sub-pathway: glycolate from 2-phosphoglycolate
Step 1 of 1: Phosphoglycolate phosphatase, gene NTHI0697, UniProt Q4QMY0, EC 3.1.3.18
  2-phosphoglycolate + H2O = glycolate + phosphate [RHEA:14369]
  Cofactors: Mg(2+)
  Evidence for the pathway: by sequence model

Pathway: glycolate biosynthesis (organic acid metabolism) in Haemophilus influenzae (strain 86-028NP).
